3,3',4'-trihydroxy-4-keto-beta,beta-carotene (cpd35913) in ModelSEED biochemistry

formula C40H54O4, charge 0, mass 598.864; SMILES CC1=C(/C=C/C(C)=C/C=C/C(C)=C/C=C/C=C(C)/C=C/C=C(C)/C=C/C2=C(C)C(O)[C@@H](O)CC2(C)C)C(C)(C)C[C@H](O)C1=O; InChIKey DNKQGUYVWUAYIE-YNMKFKMASA-N

Synonyms: 4'-hydroxyadonixanthin

MetaCyc CPD-20426

Formed in:
- O2 + Adonixanthin + Donor-H2 <=> H2O + Acceptor + 3,3',4'-trihydroxy-4-keto-beta,beta-carotene (rxn45573)
Consumed in:
- O2 + Donor-H2 + 3,3',4'-trihydroxy-4-keto-beta,beta-carotene <=> H2O + Acceptor + 3,4,3',4'-tetrahydroxy-4-keto-beta,beta-carotene (rxn45681)